Pathway figure: Flip/flop mating-type switching in the methylotrophic yeast Ogataea polymorpha is regulated by an Efg1-Rme1-Ste12 pathway
Paper: Flip/flop mating-type switching in the methylotrophic yeast Ogataea polymorpha is regulated by an Efg1-Rme1-Ste12 pathway. Sara J. Hanson, et al. PLoS Genet. 2017 Nov;13(11):e1007092. PMC5720833, F8
Text mining of the figure suggests these Homo sapiens genes: HAT1, PRKACG, PRKAR2A, PRKAR1B, PRKAR2B, SWI5, ZNF470, PRKAR1A, PRKACB, CDKN2A, MAPK11, MAPK14, MAPK1, MAPK3, MAPK13, MAPK10, PRKACA, MAPK12, MAPK8, MAPK9

Caption: Orange and green arrows refer to communication of nutrient depletion and pheromone signals, respectively. Pathways are summarized from the literature for S. cerevisiae [, , , , , , –], K. lactis [, , ], E. gossypii [], and C. albicans [, , , , , ]. C. albicans has an RME1 ortholog whose transcription is specific to the white state []. It has no role in mating [] and its function is unknown.
